CCNT2-AS1 (Homo sapiens): relations recorded in Comparative Toxicogenomics Database

CCNT2-AS1 is affected by birabresib [PMID 35486664]; cannabidiol [PMID 33244087].